Relations of Homo sapiens Stearidonyl carnitine in Recon X, through Pathway Commons
Pathway Commons derived these pairs by rule from the database's reactions. Any PMIDs belong to those reactions, and may not test the pair.

Stearidonyl carnitine is produced from (6Z,9Z,12Z,15Z)-octadecatetraenoyl-CoA; (R)-carnitine.
Stearidonyl carnitine is used to produce (6Z,9Z,12Z,15Z)-octadecatetraenoyl-CoA; (R)-carnitine.
Stearidonyl carnitine reacts with coenzyme A(4-).